# GUCY2C (guanylate cyclase 2C)

Organism: Sus scrofa
Source: PhosphoSitePlus regulatory sites

Modified sites with a known effect (1):
- S1052 phosphorylation: RKPTRVAsYKKGTLE | function: activity, induced | note: PMA treatment caused additional STa-mediated guanylyl-cyclase activation compared to control. | PMID 8797807

Protein type: EC 4.6.1.2; Guanylyl cyclase; KINASE; Kinase, protein; Lyase; Membrane protein, integral; Nucleotide Metabolism - purine; Protein kinase, RGC; Protein kinase, dual-specificity (receptor); Receptor, misc.
UniProt: P55204
